Pathway figure: Schematic drawing of epigenetic reprogramming in Dnmts, Sfrp4 and Wnt/B‐catenin pathway from the foetus to offspring
Paper: Methylation‐reprogrammed Wnt/β‐catenin signalling mediated prenatal hypoxia‐induced brain injury in foetal and offspring rats. Yingying Zhang, et al. J Cell Mol Med. 2018 Aug;22(8):3866-3874. PMC6050486, F5
Possible Homo sapiens genes, matched automatically to the figure's text: SFRP4, HIF1A, LRP5, APC, GSK3B, FOSL1

Caption: Schematic drawing of epigenetic reprogramming in Dnmts, Sfrp4 and Wnt/β‐catenin pathway from the foetus to offspring
